Regulon: DasR regulon
Organism: Streptomyces avermitilis MA-4680
Source: RegPrecise 3
Regulator type: Transcription factor
Regulation mode: repressor
Size: 35 genes in 25 operons
Method: comparative genomics reconstruction; positions are relative to the first gene's start codon
Biological process: N-acetylglucosamine utilization
Effector: Glucosamine-6-phosphate
Regulator family: GntR/Others
Regulator locus tag: SAV_3023
Regulog: DasR - Streptomycetaceae

Regulated operons:
Operon pdtaS
  Sites: TGTGGTTTAGACCAAT at -469 (score 5.1); CGTGGTCTAGTCCACA at -254 (score 5.1)
  pdtaS (SAV_3017): Signal transduction histidine kinase, subgroup 2
Operon SCO4286
  Sites: AGAGGTCTAGTCCACT at -84 (score 5.2); CGTGGTGTAGACCTTA at -66 (score 4.4)
  SCO4286 (SAV_3939): Putative sugar ABC transporter, solute-binding protein
Operon chiC
  Sites: ACTGGTCCAGACCTAT at -125 (score 4.8); TATGGTCCAGACCTTT at -104 (score 4.6)
  chiC (SAV_2878): Chitinase (EC 3.2.1.14)
Operon nagF
  Site: GGTGGTGTAGACCAGT at -135 (score 4.8)
  nagF (SAV_5169): PTS system N-acetylglucosamine-specific EIIB component
Operon dasA-dasB-dasC-hex
  Sites: GTTGGTCTAGTCCACC at -232 (score 5); ATTGGTCTGGGCCAAG at -86 (score 4.9); ACTGGTCTACACCATT at -62 (score 4.9)
  dasA (SAV_3022): Putative sugar ABC transporter sugar binding protein
  dasB (SAV_3021): Putative sugar ABC transporter permease protein 1
  dasC (SAV_3020): Putative sugar ABC transporter permease protein 2
  hex (SAV_3019): Beta-hexosaminidase (EC 3.2.1.52)
Operon nagB
  Sites: TGTGGACTAGACCACG at -284 (score 5.1); ATTGGTCTAAACCACA at -69 (score 5.1)
  nagB (SAV_3018): Glucosamine-6-phosphate deaminase (EC 3.5.99.6)
Operon nagE2
  Sites: ACAGGTCTACACCACT at -119 (score 4.7); AGTGGTGTAGACCACG at -102 (score 5.1)
  nagE2 (SAV_5167): PTS system, N-acetylglucosamine-specific IIB component (EC 2.7.1.69) / PTS system, N-acetylglucosamine-specific IIC component (EC 2.7.1.69)
Operon SCO2946-SCO2945-SCO2944-hex2
  Site: ATTGGTTGAGACCTCT at -139 (score 4.3)
  SCO2946 (SAV_5131): Sugar ABC transporter, sugar-binding protein
  SCO2945 (SAV_5132): Sugar ABC transporter, permease protein 1
  SCO2944 (SAV_5133): Sugar ABC transporter, permease protein 2
  hex2 (SAV_5134): Beta-hexosaminidase (EC 3.2.1.52)
Operon chiA
  Sites: GGAGGTCTTGACAACC at -79 (score 3.5); ATTGGTCTGGACCAAG at -61 (score 5.2)
  chiA (SAV_2585): Chitinase (EC 3.2.1.14)
Operon SCO4240
  Site: TGTGGACTACACCACT at -91 (score 4.9)
  SCO4240 (SAV_3962): Putative sugar ABC transporter, ATP-binding subunit
Operon nagK-nagA-pfk
  Sites: TAAGGTCTACACCACG at -100 (score 4.4); AGTGGACTAGACCTCT at -82 (score 5.2)
  nagK (SAV_3940): N-acetylglucosamine kinase, ROK family (EC 2.7.1.59)
  nagA (SAV_3941): N-acetylglucosamine-6-phosphate deacetylase (EC 3.5.1.25)
  pfk (SAV_3942): Predicted 6-phosphofructokinase (EC 2.7.1.11)
Operon SCO7069
  Site: ACAGGTACAGACCAAT at 7 (score 4.4)
  SCO7069 (SAV_1289): Putative sugar hydrolase
Operon SCO6005-SCO6006-SCO6007
  Site: AGTGGACTATACCTGT at -209 (score 4.6)
  SCO6005 (SAV_2251): Sugar ABC transporter sugar-binding protein
  SCO6006 (SAV_2250): Sugar ABC transport system, permease protein
  SCO6007 (SAV_2249): Sugar ABC transporter, permease protein 2
Operon chiA4
  Sites: ACCGGTCTGGACCAAT at -111 (score 4.4); ATTGGTCCATACCAAC at -70 (score 4.8)
  chiA4 (SAV_1751): chitinase A
Operon chiA1
  Sites: AGAGGTCTTGACAACC at -111 (score 3.7); ATTGGTCTGGACCAGT at -93 (score 5.2)
  chiA1 (SAV_3258): chitinase A
Operon dasR
  Sites: AATGGTGTAGACCAGT at -331 (score 4.9); CTTGGCCCAGACCAAT at -307 (score 4.9); GGTGGACTAGACCAAC at -161 (score 5)
  dasR (SAV_3023): Transcriptional regulator of N-Acetylglucosamine utilization, GntR family
Operon chiB
  Sites: TCTGGTCCAGACCTAT at -87 (score 4.6); AAAGGTCTGGACCAAG at -66 (score 4.7)
  chiB (SAV_5636): Chitinase (EC 3.2.1.14)
Operon SCO1262
  Site: ATTGGTCTTGACCAAG at -113 (score 4.8)
  SCO1262 (SAV_7069): Transcriptional regulator, GntR family
Operon ptsH
  Site: ACTGGTCTAGACAACC at -42 (score 4.5)
  ptsH (SAV_2418): Phosphocarrier protein of PTS system
Operon chb
  Sites: ATTGGTATGGACATGT at -110 (score 3.7); CTTGGTCTAGACCTGA at -70 (score 4.7)
  chb (SAV_5223): Chitin binding protein
Operon SCO0914
  Site: ATTGGTCCATACCAAA at -99 (score 4.7)
  SCO0914 (SAV_7329): Sugar ABC transporter, substrate-binding protein
Operon chiE
  Sites: ATTGGTCCGAACCATT at -114 (score 4.5); ACTGGTCTAGTCCTCC at -92 (score 4.7)
  chiE (SAV_6918): Chitinase (EC 3.2.1.14)
Operon hex3
  Site: AGTGGTCTATACCCAT at -88 (score 4.8)
  hex3 (SAV_5268): Beta-hexosaminidase (EC 3.2.1.52)
Operon lamA2
  Site: ACTGGTCCGGACCACC at -122 (score 4.6)
  lamA2 (SAV_7442): glucan endo-1,3-beta-D-glucosidase/licheninase
Operon nagE
  Site: ACTGGTCTACACCACC at -50 (score 4.8)
  nagE (SAV_5168): PTS system, N-acetylglucosamine-specific IIB component (EC 2.7.1.69) / PTS system, N-acetylglucosamine-specific IIC component (EC 2.7.1.69)
